Tetrahydropteroyltri-L-glutamate (cpd02555) in ModelSEED biochemistry

formula C29H33N9O12, charge -4, mass 699.0; SMILES Nc1nc2c(c(=O)[nH]1)N[C@@H](CNc1ccc(C(=O)N[C@@H](CCC(=O)N[C@@H](CCC(=O)N[C@@H](CCC(=O)[O-])C(=O)[O-])C(=O)[O-])C(=O)[O-])cc1)CN2; InChIKey RXWVHRYZTWZATH-XSLAGTTESA-J

Synonyms: (6S)-H4PteGlu3; tetrahydropteroyltri-L-glutamate tetraanion; tetrahydropteroyltriglutamate

KEGG C04144; MetaCyc CPD-9021; ChEBI 58140; BiGG hpglu, thglu

Formed in:
- Homocysteine + 5-Methyltetrahydropteroyltri-L-glutamate => L-Methionine + Tetrahydropteroyltri-L-glutamate (rxn03052, EC 2.1.1.14)
- S-Adenosyl-homocysteine + H+ + 5-Methyltetrahydropteroyltri-L-glutamate => S-Adenosyl-L-methionine + Tetrahydropteroyltri-L-glutamate (rxn11944, EC 2.1.1.-)
- 2 ATP + 2 L-Glutamate + Tetrahydrofolate <=> 2 ADP + 2 Phosphate + 2 H+ + Tetrahydropteroyltri-L-glutamate (rxn12216)
- 5-Methyltetrahydropteroyltri-L-glutamate + Selenohomocysteine => Tetrahydropteroyltri-L-glutamate + Selenomethionine (rxn16206, EC 2.1.1.13, 2.1.1.14)
Consumed in:
- NADH + L-Serine + H+ + Tetrahydropteroyltri-L-glutamate <=> H2O + NAD + Glycine + 5-Methyltetrahydropteroyltri-L-glutamate (rxn12215)